Organism: Escherichia coli O127:H6 (strain E2348/69 / EPEC)

Sub-pathway: AMP from ADP
Step 1 of 1: Adenylate kinase, gene adk (E2348C_0409), UniProt B7UKF4, EC 2.7.4.3
  AMP + ATP = 2 ADP [RHEA:12973]
  Location: Cytoplasm
  Evidence for the pathway: by sequence model

Sub-pathway: AMP from adenine
Step 1 of 1: Adenine phosphoribosyltransferase, gene apt (E2348C_0404), UniProt B7UKE9, EC 2.4.2.7
  AMP + diphosphate = 5-phospho-alpha-D-ribose 1-diphosphate + adenine [RHEA:16609]
  Location: Cytoplasm
  Evidence for the pathway: by sequence model

Pathway: AMP biosynthesis via salvage pathway (purine metabolism) in Escherichia coli O127:H6 (strain E2348/69 / EPEC).
